AMP biosynthesis via salvage pathway in Vibrio vulnificus (strain YJ016)

Class: Purine metabolism

Sub-pathway: AMP from ADP
Step 1 of 1: Adenylate kinase, gene adk (VV1002), UniProt Q7MMR5, EC 2.7.4.3
  AMP + ATP = 2 ADP [RHEA:12973]
  Location: Cytoplasm
  Function: Catalyzes the reversible transfer of the terminal phosphate group between ATP and AMP. Plays an important role in cellular energy homeostasis and in adenine nucleotide metabolism.
  Evidence for the pathway: by sequence model

Sub-pathway: AMP from adenine
Step 1 of 1: Adenine phosphoribosyltransferase, gene apt (VV2412), UniProt Q7MIV1, EC 2.4.2.7
  AMP + diphosphate = 5-phospho-alpha-D-ribose 1-diphosphate + adenine [RHEA:16609]
  Location: Cytoplasm
  Evidence for the pathway: by sequence model
